SB 399885
organism not stated, Comparative Toxicogenomics Database, MeSH C503990

Interactions in context:
- SB 399885 binds to and results in decreased activity of HTR6 protein (PMID 18570192)
